MNXR175546: diacylglycerol lipase

Reaction: DIACYLGLYCEROL (MNXM1108365) + Carboxylates (MNXM496984) = Triacylglycerols (MNXM722171) + H2O (WATER)
Not balanced or not checked.
Compounds:
- DIACYLGLYCEROL (MNXM1108365; seedM:cpd26855), C5H6O5*2, charge 0, SMILES [*]C(=O)OCC(CO)OC([*])=O
- Carboxylates (MNXM496984; seedM:cpd26675), CHO2*, charge 0, SMILES [*]C(=O)O[H]
- Triacylglycerols (MNXM722171; seedM:cpd28278), C6H5O6*3, charge 0, SMILES [*]C(=O)OCC(COC([*])=O)OC([*])=O
- H2O (WATER; mnx:WATER), H2O, charge 0, SMILES [H]O[H]
EC numbers: 3.1.1.34 (lipoprotein lipase)

The same reaction in each source database:
- ModelSEED rxn20047 (diacylglycerol lipase; LIPOPROTEIN-LIPASE-RXN.c; clearing factor lipase; diacylglycerol hydrolase; diglyceride lipase; lipemia-clearing factor; lipoprotein lipase; postheparin esterase; postheparin lipase; triacylglycero-protein acylhydrolase): H2O + Triacylglycerols = H+ + Carboxylates + DIACYLGLYCEROL
